Reaction: S-adenosyl-L-homocysteine (MNXM1102167) + 16-Methoxytabersonine (MNXM1368847) + H(+) (MNXM1) = S-adenosyl-L-methionine (MNXM1363767) + 16-Hydroxytabersonine (MNXM1371329)
Mass and charge balanced.
Compounds:
- S-adenosyl-L-homocysteine (MNXM1102167; chebi:57856), C14H20N6O5S, charge 0, SMILES NC1=NC=NC2=C1N=CN2[C@@H]1O[C@H](CSCC[C@H]([NH3+])C(=O)[O-])[C@@H](O)[C@H]1O
- 16-Methoxytabersonine (MNXM1368847; seedM:cpd08486), C22H27N2O3, charge 1, SMILES CC[C@]12C=CC[NH+]3CC[C@@]4(C5=CC=C(OC)C=C5N=C4C(C(=O)OC)C1)[C@@H]32
- H(+) (MNXM1; mnx:PROTON), H, charge 1, SMILES [H+]
- S-adenosyl-L-methionine (MNXM1363767; chebi:59789), C15H23N6O5S, charge 1, SMILES C[S+](CC[C@H]([NH3+])C(=O)[O-])C[C@H]1O[C@@H](N2C=NC3=C2N=CN=C3N)[C@H](O)[C@@H]1O
- 16-Hydroxytabersonine (MNXM1371329; seedM:cpd08454), C21H25N2O3, charge 1, SMILES CC[C@]12C=CC[NH+]3CC[C@@]4(C5=CC=C(O)C=C5N=C4C(C(=O)OC)C1)[C@@H]32

The same reaction in each source database:
- ModelSEED: S-Adenosyl-L-methionine + 16-Hydroxytabersonine = S-Adenosyl-homocysteine + H+ + 16-Methoxytabersonine

Names: S-adenosyl-L-methionine:16-Hydroxytabersonine 16-O-methyltransferase; 11-O-demethyl-17-O-deacetylvindoline O-methyltransferase; 11-demethyl-17-deacetylvindoline 11-methyltransferase; R05885; S-adenosyl-L-methionine:11-O-demethyl-17-O-deacetylvindoline 11-O-methyltransferase; S-adenosyl-L-methionine:16-hydroxytabersonine 16-O-methyltransferase; tabersonine 16-O-methyltransferase
EC numbers: 2.1.1.94 (tabersonine 16-O-methyltransferase)
Source identifiers: ModelSEED rxn04114
MetaNetX MNXR195908
